Cdc7 is a potent anti-cancer target in pancreatic cancer due to abrogation of the DNA origin activation checkpoint
Cdc7 is a potent anti-cancer target in pancreatic cancer due to abrogation of the DNA origin activation checkpoint. Matthew T. Huggett, et al. Oncotarget. 2016 Apr 5;7(14):18495-18507. PMC4951304, Figure 1

The checkpoint response is dependent on three effector axes coordinated through the transcription factor FoxO3a. In arrested cells, FoxO3a activates the ARF-|Hdm2-|p53→p21 pathway and mediates p15(INK4B) upregulation. p53 in turn activates expression of the Wnt/β-catenin signalling antagonist Dkk3, leading to Myc and cyclin D1 downregulation. The resulting loss of CDK activity inactivates the Rb-E2F pathway resulting in G1 arrest. The lack of redundancy between the checkpoint axes and reliance on several tumour suppressor proteins commonly inactivated in human tumours provides a mechanistic basis for the cancer-cell-specific killing observed following targeting of Cdc7. Notably multiple core components of this checkpoint pathway are mutated in pancreatic cancer (circled in red) thus sensitizing this tumour type to Cdc7 directed agents (adapted from Tudzarova et al, EMBO J. 2010 Oct 6;29(19):3381-94, Figure ).

Text mining of the figure suggests these Homo sapiens genes: CDK2, CDC7, DKK3, MYC, CCND1, CDK6, CDK4
